3,4,3',4'-tetrachlorobiphenyl
Rattus norvegicus, Comparative Toxicogenomics Database, MeSH C028451

3,4,3',4'-tetrachlorobiphenyl results in increased activity of protein:
- Ahr (PMID 11339718)
- Cyp1a1 (PMID 18493746)
- Prkca (PMID 16263226)

3,4,3',4'-tetrachlorobiphenyl results in increased expression of protein:
- Cyp1a1 (PMID 11339718)
- Prkca (PMID 16263226)
- Raf1 (PMID 18708364)

3,4,3',4'-tetrachlorobiphenyl results in increased expression of mRNA:
- Cyp1a1 (PMID 15352264)
- Cyp1b1 (PMID 25654323)

3,4,3',4'-tetrachlorobiphenyl results in decreased expression of mRNA:
- Gpx1 (PMID 11434900)

Interactions in context:
- 2-methyl-2H-pyrazole-3-carboxylic acid (2-methyl-4-o-tolylazophenyl)amide inhibits the reaction [3,4,3',4'-tetrachlorobiphenyl binds to and results in increased activity of AHR protein] (PMID 20634293)
- 3,4,3',4'-tetrachlorobiphenyl binds to and results in increased activity of AHR protein (PMID 12850102, 15352264, 20634293)
- 3,4,3',4'-tetrachlorobiphenyl promotes the reaction [[AHR protein binds to ARNT protein] which binds to RAF1 promoter] (PMID 18708364)
- 3,4,3',4'-tetrachlorobiphenyl promotes the reaction [Tetrachlorodibenzodioxin results in increased activity of AHR protein] (PMID 15352264)
- Resveratrol inhibits the reaction [3,4,3',4'-tetrachlorobiphenyl promotes the reaction [[AHR protein binds to ARNT protein] which binds to RAF1 promoter]] (PMID 18708364)
- 2,4,5,2',4',5'-hexachlorobiphenyl inhibits the reaction [3,4,3',4'-tetrachlorobiphenyl results in increased expression of CYP1A1 protein] (PMID 11339718)
- 7-ketocholesterol inhibits the reaction [3,4,3',4'-tetrachlorobiphenyl results in increased expression of CYP1A1 protein] (PMID 18708364)
- [Tetrachlorodibenzodioxin co-treated with 3,4,3',4'-tetrachlorobiphenyl] results in increased expression of CYP1A1 protein (PMID 11339718)
- 3,4,3',4'-tetrachlorobiphenyl inhibits the reaction [CYP1A2 protein results in decreased methylation of 7-methoxyresorufin] (PMID 12635099)

Effects on cell and tissue processes:
- 3,4,3',4'-tetrachlorobiphenyl affects the reaction [beta-Naphthoflavone affects cell population proliferation], in Brain, Astrocytes, Cells, Cultured (PMID 25370011)
- 3,4,3',4'-tetrachlorobiphenyl affects the reaction [beta-Naphthoflavone affects cell population proliferation], in Cerebellum, Astrocytes, Cells, Cultured (PMID 25370011)
- 3,4,3',4'-tetrachlorobiphenyl affects the reaction [beta-Naphthoflavone results in increased reactive oxygen species metabolic process], in Brain, Astrocytes, Cells, Cultured (PMID 25370011)
- 3,4,3',4'-tetrachlorobiphenyl affects the reaction [beta-Naphthoflavone results in increased reactive oxygen species metabolic process], in Cerebellum, Astrocytes, Cells, Cultured (PMID 25370011)
